Regulon: CRZ2 regulon
Organism: Candida albicans SC5314
Source: YEASTRACT+
Targets: 1042 genes: 360 with DNA binding evidence, 813 with expression evidence, 131 with both
Sign: positive means that the factor raises the gene's expression
Systematic name: CR_07060C_A
Product: Crz2p

ChIP (direct evidence; PMID 29998470). Strain BWP17. Condition: Control, YPD, 30.C. Genes bound (360):
AAF1, ADAEC, AGT1, AGA1, AHR1, ALD5, ALP1, ALS1, ALS3, ALS7, ALS9, AMO1, APM1, ARO9, AVT1, AXL1, BCR1, BMT6, BRG1, C1_00210C_A, C1_01130W_A, GAC1, C1_01510W_A, C1_01950C_A, C1_02220C_A,
C1_02440C_A, C1_03870C_A, C1_04460C_A, C1_04470C_A, C1_04940C_A, C1_04990C_A, C1_05150C_A, C1_06320W_A, C1_06860W_A, C1_07160C_A, C1_07990C_A, C1_08340C_A, C1_09210C_A, C1_09220W_A, C1_09240C_A, C1_09320C_A, C1_09330W_A, C1_09540W_A, C1_10140C_A, C1_10190W_A, C1_10280C_A, C1_10410W_A, C1_10810W_A, C1_11080W_A, C1_11270W_A,
YSF3, C1_11690W_A, C1_11770C_A, C1_11790W_A, C1_11850W_A, C1_13330C_A, SMF13, C1_14350W_A, C2_00690W_A, C2_01930C_A, C2_02920W_A, MNN42, C2_03700W_A, C2_05570C_A, C2_05580W_A, C2_05640W_A, SKY2, C2_08850C_A, FPK1, C2_08920W_A, C2_09280C_A, C2_10160W_A, C3_00210C_A, C3_01020W_A, C3_01150C_A,
C3_01180C_A, C3_01190C_A, C3_01230C_A, C3_01850W_A, C3_01940C_A, C3_02710W_A, QCR6, C3_05160C_A, C3_05320W_A, C3_05440C_A, C3_05450C_A, C3_05460W_A, C3_05990C_A, C3_06660C_A, C3_06700C_A, C3_06710W_A, C3_06830C_A, C3_07550C_A, C4_00750C_A, C4_02720C_A, C4_02740W_A, C4_02920W_A, C4_03000C_A, DNF3, C4_03480C_A,
C4_03500C_A, C4_04660C_A, C4_04860W_A, C4_05730W_A, C4_05800C_A, C4_05810W_A, C4_05830W_A, C4_05900C_A, C4_06370C_A, MNN46, C5_01110W_A, OPY1, SRG1, C5_02640W_A, RUT1, C5_03140C_A, C5_03150W_A, C5_03480C_A, C5_03510C_A, C5_03880C_A, C5_04050W_A, C5_04140W_A, C5_05440C_A, C6_00290W_A, C6_00400C_A,
C6_00800C_A, C6_01300W_A, SLM2, C6_02810C_A, C6_03300C_A, C6_03310W_A, C6_03430C_A, C6_03950C_A, C6_03960W_A, C6_04180W_A, C6_04650W_A, C7_01390W_A, C7_01430C_A, C7_01440W_A, C7_02140W_A, C7_02280W_A, LSM4, C7_04080C_A, C7_04210C_A, CAN3, CDR11, CDR3, CDR4, CFL5, CHT2,
CHT3, CLN3, CPP1, CRH11, CRP1, CRZ2, CR_00040C_A, CR_00310C_A, CR_03480W_A, CR_05580C_A, CR_06030C_A, CR_06040W_A, CR_06140W_A, CR_06230W_A, CR_06450W_A, CR_06500C_A, CR_06510W_A, CR_07080W_A, CR_07300W_A, CR_09390C_A, CR_09410W_A, CR_09440C_A, CSP1, CSP37, CSR1,
CST5, CTA4, CTA7, CUP1, CUP9, CZF1, DBF2, DCW1, DDR48, DEF1, DIP5, DPP3, ECE1, ECM21, ECM22, ECM33, ECM331, EFG1, EFH1, ELA1, EMC9, ERG11, FAA4, FAB1, FAV1,
FCA1, FCR1, FCR3, FET34, FET99, FGR37, FGR41, FRE10, FRP3, GAC2, GAD1, GAL1, GAL10, GAP6, GCA1, GCY1, GIT1, GIT3, GNP1, GPD1, GPR1, GPX2, GRP2, GSC1, GTT1,
GUT2, HAP41, HEM1, HGT1, HGT12, HGT16, HGT19, HGT6, HGT7, HIP1, HIT1, HMS1, HOL2, HSL1, HWP2, IFR2, IHD1, INO1, INO2, INT1, IPT1, ISW2, KRE1, KTR4, MIG1,
MNN1, MNN12, MNN15, MNN22, MNN4, MNN45, MNT2, MRV3, MSB2, MSS4, MUP1, NDT80, NRG1, NRP1, OFD1, OPT1, OPT7, PCL2, PDR16, PDX1, PEX4, PGA37, PGA4, PGA58, PGA59,
PHM5, PHR2, PIR1, PLB1, PMA1, PMC1, PMT6, PNG2, PPZ1, PSA2, PTH2, PTP2, PTP3, PTR2, QDR3, RAS2, RAX1, RBT5, RCT1, RFG1, RFX2, RGT1, RHB1, RHD1, RHD3,
RIM101, RIM8, RME1, RMT2, RTA2, RTA4, SAP2, SCW11, SCW4, SEC3, SEC5, SEP7, SFL1, SFL2, SFU1, SLF1, SMD3, SOD5, SOK1, SOU2, SPO75, SSN6, STP2, STP4, SUN41,
SUR7, SWE1, TCC1, TEC1, TOS1, TPK1, TPO3, TPO4, TRY6, TSM1, TYE7, UBP13, UME6, UTR2, VPS4, WOR1, WOR2, WOR3, WOR4, WSC2, WSC4, XOG1, XUT1, YHB1, YHM2,
YOX1, YWP1, ZCF20, ZCF21, ZCF31, ZPR1, CR_01840W_A, C4_06750C_A, C4_02380W_A, CR_09430C_A

Microarray analysis - WT vs TF Deletion (indirect evidence; PMID 22359502). Strain DAY185. Condition: Grown from overnight YPD cultures and inoculated into 50 ml Spider medium at OD 0.2 for 8 hours at 37°C with 220-rpm agitation. Transcription factor gene deletion. Genes positively regulated (16):
ADH1, C3_01540W_A, C6_04420W_A, CRZ2, CSA1, CSA2, ECM33, ERG3, FGR23, GLK1, HGT6, RBT5, RNR22, TRX1, UCF1, ZSF1

Microarray analysis - WT vs TF Deletion (indirect evidence; PMID 22359502). Strain DAY185. Condition: Grown from overnight YPD cultures and inoculated into 50 ml Spider medium at OD 0.2 for 8 hours at 37°C with 220-rpm agitation. Transcription factor gene deletion. Genes negatively regulated (36):
ALS7, AOX2, ASH1, CWP419, C2_08990C_A, C4_04250W_A, CAT1, CHK1, CRZ1, CZF1, DDR48, EAP1, FDH1, FLO9, GIN4, GSL1, HGT12, HWP2, IFF3, IFF5, KRE1, MET10, PDR16, PGA12, PGA31,
PGA53, PGA57, PGA61, PLB5, RBD1, RLM1, RME1, SAP2, SOD4, ZCF8, ZFU2

RNA-seq - wt vs TF overexpression (indirect evidence; PMID 29998470). Strain BWP17. Condition: Control, YPD, 30.C. Genes positively regulated (267):
AAF1, ACC1, ACH1, ADH1, ADO1, AGE1, AGP3, ALD5, ALR1, AOX2, APE2, ARO10, ARO4, ARO8, ASN1, ATO2, AUR1, BMT5, BRG1, BRO1, BUL1, C1_03370W_A, C1_03490W_A, C1_03790C_A, C1_04040C_A,
C1_04180W_A, C1_05160C_A, C1_05520W_A, C1_05950C_A, C1_07160C_A, C1_07220W_A, C1_07980C_A, C1_08610C_A, C1_09540W_A, C1_10320W_A, C1_10360C_A, C1_12680W_A, C1_12720C_A, C1_12910W_A, CGA1, C1_14630C_A, C2_01660C_A, C2_01960C_A, ZRC1, C2_02390W_A, C2_02540W_A, BNA32, BNA31, C2_04080W_A, SKY2,
C2_08920W_A, C2_09420W_A, C2_09960W_A, C2_10740C_A, C3_01540W_A, C3_02090C_A, C3_02140C_A, C3_02290W_A, C3_02390W_A, C3_05150W_A, C3_05280C_A, C3_07280C_A, C3_07430W_A, C4_00860C_A, SMF11, C4_01300W_A, C4_01800W_A, C4_02720C_A, C4_03830W_A, C4_03990C_A, C4_04360W_A, C4_04800W_A, C4_04860W_A, C4_05900C_A, C5_03640W_A,
C5_03800W_A, C5_03950W_A, C5_04980W_A, C6_01300W_A, C6_02310W_A, C6_02980C_A, C6_03180C_A, EMF1, C6_03310W_A, C6_03990C_A, C6_04420W_A, C7_00310C_A, C7_01030C_A, C7_01100C_A, C7_01390W_A, C7_03400C_A, C7_03550C_A, C7_04210C_A, CAN3, CAR1, CAT1, CDC11, CDC19, CDS1, CEF3,
CFL2, CHA1, CIT1, CMP1, COX11, CPR6, CRG1, CRZ1, CR_00290W_A, CR_00380W_A, CR_01510C_A, CR_03710C_A, CR_04170W_A, CR_04240C_A, CR_04300W_A, CR_04500C_A, CR_06380C_A, CR_09830W_A, CTA4, CTR2, CYS3, CYS4, DAG7, DBF2, DDR48,
DED1, DLD1, DOG1, DUT1, ECM17, ECM331, ENA21, ENO1, ERB1, ERG6, FAS1, FAS2, FAV2, FBA1, FGR41, FGR6-1, FGR6-10, FGR6-3, FGR6-4, FLC2, FMP45, FRP3, FRP6, GAC2, GAD1,
GAP4, GCV2, GDH2, GFA1, GLY1, GPX2, GSC1, GUA1, HAS1, HAT2, HGT7, HHF1, HHF22, HHO1, HHT1, HHT2, HHT21, HMG1, HMT1, HTA2, HWP1, IDP2, IFR2, IHD1, IHD2,
INT1, KRE1, KRE9, MSC7, MDN1, MET10, MET13, MET14, MET15, MET16, MET2, MET3, MET4, MET6, MNN1, MNN12, MNN22, MNN24, MNN4, MRF1, MSH6, MXR1, MYO2, NDE1, OPT1,
PCL2, PDC11, PDI1, PGA38, PGA54, PGA57, PGA6, PHR2, PIR1, PLB1, PLB4.5, PMA1, POL1, PRX1, PTP2, PTP3, PTR22, PUS7, PUT1, PUT2, PWP1, PYC2, QDR2, QDR3, RHO1,
RIA1, RIM8, RLI1, RLP24, ROT1, RPA135, RPA190, SAL6, SAM2, SAP9, SCW11, SET3, SIK1, SNO1, SNZ1, SSP96, SSU1, STE11, STP2, STP4, SUL2, SUN41, SVF1, TDH3, TEF1,
TEF2, TIM22, TOS1, TUB2, TYE7, URA2, UTP20, UTR2, WOR3, WSC4, YMC2, YPT72, YVC1, ZCF2, CR_01860W_A, CR_01840W_A, C5_01330W_A

RNA-seq - wt vs TF mutant (indirect evidence; PMID 29998470). Strain BWP17. Condition: Control, YPD, 30.C. Genes positively regulated (115):
ACB1, ADE4, AGA1, AMS1, ARG4, ARG81, ARR3, PMP5, C1_04340C_A, C1_07920W_A, YSF3, C1_12170C_A, C1_13280C_A, C2_01680C_A, C2_05330C_A, C2_05390C_A, C2_05570C_A, C2_06630C_A, C2_09830C_A, C2_10050W_A, C2_10060C_A, C3_00030C_A, C3_00230C_A, C3_00570C_A, C3_02140C_A,
C3_07130W_A, C3_07900C_A, C4_00750C_A, SMF11, C4_01780C_A, C4_01800W_A, CAC1, C4_07260W_A, C5_00140C_A, C5_00530W_A, C5_00610C_A, C5_03730W_A, C5_03910C_A, C5_04380C_A, C5_04460C_A, C5_04890C_A, C6_00490W_A, C6_01080C_A, C6_01120C_A, C6_02450W_A, PHO80, C7_03260C_A, C7_03550C_A, CDR1, CFL4,
CHO2, CHS7, CR_02670C_A, ATG13, CR_06510W_A, CR_06870C_A, CR_09070C_A, CR_10380C_A, CTN1, CWH8, DIP5, EMP70, ERD1, ERG20, ERG4, ERG6, FAA4, FAD2, FAD3, FCY23, FMP45, FRP3, FRP5, GAL1, GAL10,
GAL7, GPI1, HAP3, HEM3, HGT17, HGT20, HGT9, HIS3, IFA4, IFG3, IFI3, JEN2, KRE62, LYP1, MAK16, MDH1, MRV4, MRV5, MRV6, OFD1, PEX11, PMC1, PRE10, RGS2, RIX7,
RNH1, RPS27A, SEO1, SNZ1, ZCF13, ZRT101, ZWF1, C2_08300C_A, CR_02230W_A, C1_13530W_A, C4_05120C_A, C2_06060C_A, C3_01290W_A, C3_03940C_A, C5_00520W_A

RNA-seq - wt vs TF mutant (indirect evidence; PMID 29998470). Strain BWP17. Condition: Hypoxia at 37.C. Genes positively regulated (135):
ACB1, ADE4, AQY1, ARG4, ARG81, ARR3, ATO9, BLP1, C1_01750W_A, C1_01840C_A, IFD1, C1_04980C_A, C1_05010C_A, C1_05160C_A, C1_05920W_A, C1_07610C_A, C1_07920W_A, C1_09210C_A, C1_10710C_A, C1_10840C_A, C1_12250C_A, C1_12720C_A, C1_13650C_A, C2_00750W_A, C2_01930C_A,
C2_02220C_A, C2_02360C_A, C2_03210W_A, C2_03570C_A, MNN41, C2_05330C_A, C2_05390C_A, SKY2, C2_07200W_A, C2_07760W_A, C2_08900W_A, C2_09830C_A, C2_10020C_A, C2_10060C_A, C2_10160W_A, C3_00230C_A, C3_01780C_A, C3_04190W_A, C3_06550C_A, C3_07130W_A, C4_01660W_A, C4_01780C_A, C4_01800W_A, C4_01910W_A, CAC1,
C4_03310C_A, C4_03870C_A, C4_04180C_A, C4_05900C_A, C4_06430C_A, C5_00610C_A, C5_02640W_A, C5_03740W_A, C5_03830C_A, C5_03870C_A, C5_03970W_A, SPT4, C5_04980W_A, C6_01080C_A, C6_01300W_A, C6_02180W_A, PHO80, C7_00920C_A, C7_01500W_A, C7_02530C_A, EPT1, C7_03260C_A, C7_03860W_A, CAN3, CAT1,
CR_02670C_A, CR_02780W_A, ATG13, MDM36, CR_06510W_A, CR_07840C_A, EAF7, ENA21, ERG10, ESC4, FAD3, FCY23, FEN1, FMP45, FRP6, FTR1, GDH2, GIT2, GPI1, GST3, HAK1, HEM3, HGT6, HIP1, HOC1,
HOS1, HSP30, IFA4, IFR1, IRA2, KTR4, MNN1, MNN15, MNN24, MNN4, OFD1, PCK1, PEX11, PEX12, PGA6, PHHB, PIR32, PLB4.5, PNG2, PTC4, QDR3, RAD54, RGS2, RPS27A, SEF2,
TFC4, TRX2, VPS24, VRG4, ZRT101, C2_08300C_A, C3_04980W_A, CR_00550W_A, C1_13530W_A, CR_02900W_A

RNA-seq - wt vs TF mutant (indirect evidence; PMID 29998470). Strain BWP17. Condition: Hypoxia at 37.C. Genes negatively regulated (89):
ACT1, ADAEC, ADH3, AGP2, AHR1, ALD6, ATO1, C1_01510W_A, PMP5, C1_03870C_A, C1_11730W_A, C1_13100W_A, C2_00940W_A, C2_05960C_A, C2_10650W_A, C2_10730W_A, C3_00130C_A, C3_00210C_A, C3_02710W_A, C4_00080C_A, C4_00860C_A, C4_01230C_A, C4_02720C_A, MNN46, C5_05440C_A,
C6_01620W_A, C6_03600C_A, C6_04410C_A, C7_02010C_A, C7_03310W_A, CHO1, CHS1, CLG1, CNH1, CRH11, CRL1, CR_02440W_A, CR_02880W_A, CR_08310C_A, CR_08430W_A, SLP3, CTN1, DAG7, DDR48, ECM33, ERG5, FGR22, GAL1, GAL102, GPX2,
GPX3, HWP1, IFE2, IHD1, INN1, INO2, KIP4, MRV2, MUP1, PGA23, PGA31, PGA56, PGA62, PLB3, PLC2, PMC1, POT1, PST3, RBT1, RBT4, RHD1, RHD3, RTA2, RTA4, SAC7,
SEC12, SOD5, SUR2, SUR7, TEF1, TEF2, UBI4, URA3, VPS1, WH11, WOR2, WOR3, YCP4, C5_01330W_A

RNA-seq - wt vs TF mutant (indirect evidence; PMID 29998470). Strain BWP17. Condition: Control, YPD, 30.C. Genes negatively regulated (36):
ADH1, C1_04180W_A, C1_11720W_A, C1_13100W_A, C2_02050C_A, C2_08960C_A, CR_07170W_A, CR_07460C_A, DAM1, ECE1, ENO1, FBA1, GPM1, HSP31, HTB1, HWP1, IHD1, PGA10, PGA54, PGA56, PGA59, PGA62, QDR1, RBT1, RER2,
RHR2, RNR1, SOD3, STF2, TDH3, TOS4, TPI1, UGA1, URA3, WOR3, XYL2

RNA-seq - wt vs TF overexpression (indirect evidence; PMID 29998470). Strain BWP17. Condition: Control, YPD, 30.C. Genes negatively regulated (263):
ALD6, ALS2, ALS4, ALS9, AMS1, ARA1, ARG5,6, ASM3, ASR2, ATC1, ATP18, AVT1, BIO2, BLP1, BMT1, C1_00460W_A, C1_00520W_A, C1_00980W_A, C1_01090C_A, C1_01220C_A, C1_01460W_A, C1_01610C_A, C1_01930W_A, PMP5, C1_02770W_A,
C1_02970W_A, C1_03240W_A, C1_03400W_A, C1_03660W_A, C1_03870C_A, IFD1, C1_05480C_A, C1_05670W_A, QCR10, C1_06870C_A, C1_07040C_A, C1_08760W_A, C1_08780W_A, C1_08800W_A, C1_10140C_A, C1_10280C_A, YSF3, C1_12330W_A, C1_12370W_A, C1_13190W_A, C1_14190C_A, C1_14480W_A, C2_00180C_A, C2_00760C_A, C2_00860C_A,
C2_01680C_A, C2_02280W_A, C2_02420C_A, SDH8, C2_05330C_A, C2_05390C_A, HSH49, C2_07800W_A, C2_10650W_A, C3_00100W_A, C3_00170C_A, C3_00190W_A, C3_01180C_A, C3_01820W_A, C3_02200W_A, C3_06240C_A, C3_06280W_A, C3_06640W_A, C3_07490W_A, C3_07590W_A, C3_07820W_A, C4_00580W_A, C4_00950C_A, C4_01140C_A, C4_01230C_A,
C4_01760W_A, C4_02110W_A, C4_02340W_A, C4_02620C_A, C4_03000C_A, C4_03190W_A, C4_03200C_A, C4_03780C_A, C4_04140W_A, C4_04620C_A, C4_04820C_A, C4_05380C_A, C4_05820W_A, C4_05970W_A, C4_06660W_A, C5_00100C_A, C5_01420W_A, C5_01560C_A, C5_01960C_A, OPY1, SRG1, C5_02920W_A, C5_03040W_A, C5_03510C_A, C5_03740W_A,
C5_03780C_A, C5_04050W_A, C5_04690C_A, C5_04940W_A, C5_05440C_A, NUO3, C6_01050W_A, C6_01960W_A, C6_02280W_A, C6_02560W_A, C7_00030W_A, C7_01430C_A, C7_01650W_A, C7_02080W_A, C7_02520W_A, C7_02610C_A, C7_03030W_A, C7_03410C_A, CAF16, CBF1, CHT2, CNH1, COX15, COX17, COX19,
CRD2, CRP1, CR_00090C_A, CR_00310C_A, CR_01260W_A, CR_01440C_A, CR_02430C_A, CR_02440W_A, CR_02460W_A, CR_03000C_A, CR_03120W_A, CR_05440W_A, CR_05750W_A, CR_06570C_A, CR_09140C_A, CR_09240C_A, CR_09930W_A, CR_10200W_A, VPS3, CSH1, CSP2, CSP37, CWH8, DAK2, DLD2,
DPP3, ECM15, ECM4, ETR1, FCA1, FDH1, FET99, FMP27, FRE10, FTR2, FUR1, GAL1, GAL10, GCA1, GCY1, GDH3, GPD1, HGT20, HIP1, HNT2, HST6, IFD6, IFE2, IFF11, KIP4,
LAP3, LPG20, LSM6, LYS12, MAM33, MNR2, MRE11, MRPL33, MSF1, MTR2, MUM2, NAG1, NAT4, NCE4, NOP8, OFR1, OPT7, OSM1, PCK1, PDX3, PEA2, PFK1, PFK26, PFY1, PGA10,
PGA23, PGM2, PHO113, PHO84, PHO87, PPE1, PPS1, PRD1, PRO1, PRS, PSF2, PST1, PTP1, PXP2, RAD16, RCH1, RER2, RGS2, RHD1, RHD3, RHR2, RIB3, RIB4, RNR22, RPS3,
RTA2, RTA3, RXT3, SAM4, SEC2, SEF2, SMI1B, SMT3, SNG4, SOD3, SRR1, SUR2, TFS1, TIM10, TPO3, TPS1, TRY6, TSA1, TSA1B, TUF1, UBA4, URA1, VMA10, VPS13, VPS20,
VPS70, VTC3, WH11, XYL2, YHB1, YHM2, YKE2, ZFU2, C2_08300C_A, C7_00900W_A, C4_03420C_A, C3_04980W_A, CR_05040W_A
